# AT4G26770, phosphatidate cytidylyltransferase (Arabidopsis thaliana)

Lipid-related gene in the LIPID MAPS Proteome Database (LMP010777). Gene ID 828784. UniProt Q1PE48.

Synonyms: F10M23.110; F10M23_110
Catalytic Activity: CTP + phosphatidate = diphosphate + CDP- diacylglycerol.
Pathway: Phospholipid metabolism; CDP-diacylglycerol biosynthesis; CDP-diacylglycerol from sn-glycerol 3-phosphate: step 3/3.
Similarity: Belongs to the CDS family.
GO function: phosphatidate cytidylyltransferase activity (IMP)
GO process: CDP-diacylglycerol biosynthetic process (IEA)
GO component: integral component of membrane (IEA)
Domains: Phosphatidate cytidylyltransferase; Phosphatidate cytidylyltransferase, eukaryota